Relations of Homo sapiens SQSTM1 in Comparative Toxicogenomics Database, through Pathway Commons
This database curates links between chemicals and genes. Its gene-to-gene pairs are inferred by rule, often only because both genes are linked to the same chemical, so the cited papers may not show a direct effect.

SQSTM1 changes the state of BCR [PMID 22898604]; CASP3 [PMID 38000454]; CASP8 [PMID 25668154, 25939952]; KEAP1 [PMID 9887101, 15282312, 15367669, 15572695, 15601839, 15983046 and 10 more]; NFE2L2 [PMID 9887101, 15282312, 15367669, 15572695, 15601839, 16790436 and 8 more]; PARP1 [PMID 25939952, 38000454].
SQSTM1 controls expression of AKR1C1 [PMID 31781319]; CDH1 [PMID 28888487]; CDKN1A [PMID 28125038]; DDIT3 [PMID 34678407]; EGFR [PMID 30237564]; GCLC [PMID 28125038]; HMOX1 [PMID 27393035, 28125038, 32525701]; NFE2L2 [PMID 23589329, 27393035, 31781319]; NQO1 [PMID 27393035, 28125038, 31781319, 32525701]; PPP1R15A [PMID 34678407]; SNAI1 [PMID 28888487]; VIM [PMID 28888487].
SQSTM1 has its expression controlled by ADIPOQ [PMID 24582693]; AHR [PMID 31676321]; ANGPTL8 [PMID 24262987]; ATF4 [PMID 37976928]; ATG13; ATG5 [PMID 24582693, 30550853, 36336208]; ATG7; BACH1 [PMID 27393035]; BCL9 [PMID 31112718]; BECN1 [PMID 35123989]; BMP4 [PMID 34480604]; CDKN1A [PMID 32562082]; CREBBP [PMID 33097607]; DDIT4 [PMID 37976928]; EGF [PMID 34480604]; EGFR [PMID 27639429]; EP300 [PMID 33097607]; ERGIC3 [PMID 27588471]; FGF1 [PMID 34480604]; FGF2 [PMID 34480604]; FGF9 [PMID 34480604]; HGF [PMID 34480604]; INHBA [PMID 34480604]; INS [PMID 28628672]; LGALS1 [PMID 30365942].
SQSTM1 has its expression controlled by MAP1LC3B [PMID 38000454]; MEG3 [PMID 34608745]; MIR34A [PMID 28302704]; NAT10 [PMID 35877022]; NFE2L2 [PMID 20452972, 27393035, 28125038, 31781319, 32111854, 32284348 and 1 more]; NNT [PMID 36336710]; NOG [PMID 27188386]; NR1I2 [PMID 29908302]; OSGIN1 [PMID 29248574]; PGAM5 [PMID 36273635]; PINK1 [PMID 28366621]; PPARA [PMID 19710929]; PPARG [PMID 16197558]; PRKAA1 [PMID 31900833]; PRKN [PMID 30144575]; RELA [PMID 28063998]; SESN2 [PMID 34405320]; SLC2A4 [PMID 34904774]; TFEB [PMID 32702505, 35550146]; THRA [PMID 24262987]; TNF [PMID 24145604, 31676321]; TP53 [PMID 33070465]; TSC2 [PMID 31676321]; UCA1 [PMID 29248574]; VCP.
SQSTM1 has its expression controlled by WNT3A [PMID 34480604].
SQSTM1 has its state changed by ABCB1 [PMID 25728017, 28903495]; ABCC1 [PMID 12018890, 23052202, 30237564, 32284743]; ALAD [PMID 16341691, 19515364, 20510440, 28903495, 30025905, 30081045]; ALDH2 [PMID 28212632, 28903495]; AQP9 [PMID 15336539, 16968895, 19100828, 23563754, 25953102, 30237564 and 1 more]; ATG5 [PMID 22927544]; ATG7 [PMID 22927544]; BACH1 [PMID 28903495, 36096218]; CSF3 [PMID 22940758, 30237564, 32284743]; GCLM [PMID 25728017, 28903495]; GSTT1 [PMID 25728017, 28903495]; HECTD4 [PMID 28212632, 28903495]; MAP1LC3B [PMID 38000454]; MAP3K5 [PMID 20929985]; MT2A [PMID 22005883, 28903495]; MYL2 [PMID 28212632, 28903495]; PRKACA [PMID 25943029]; SIRT1 [PMID 25943029]; SLC11A2 [PMID 25483413, 28903495]; SLC19A3 [PMID 26409479, 26528626]; SLC22A1 [PMID 9260930, 11388889, 12110607, 16141367, 16142924, 19239227 and 6 more]; SLC22A2 [PMID 9260930, 12110607, 16141367, 17220237, 19740083, 20924140 and 3 more]; SLC22A23 [PMID 26409479, 28597291]; SLC22A3 [PMID 9830022, 10966924, 12110607, 12411423, 16141367, 20562519 and 4 more]; SLC29A4 [PMID 20858707, 26409479].
SQSTM1 has its state changed by SLC2A1 [PMID 17064664, 30237564, 32284743]; SLC47A1 [PMID 22419765, 26409479]; SLC47A2 [PMID 22419765, 26409479]; SLC4A7 [PMID 17687451, 28903495]; SLC6A2 [PMID 24841869, 26409479, 29908239]; SLC6A3 [PMID 17250655, 24841869, 26409479, 29908239]; SNCA [PMID 19032594, 26409479]; STIM1 [PMID 24953315, 28903495]; TNF [PMID 24145604]; TRPC1 [PMID 24953315, 28903495]; VDR [PMID 19515364, 20692022, 23433214, 28903495].
SQSTM1 is affected by (+)-Tetrandrine [PMID 25266202]; (-)-epigallocatechin 3-gallate [PMID 22079256]; (20S)-ginsenoside Rg3 [PMID 34423507]; (S)-ropivacaine [PMID 36193553]; 1,3-benzothiazole-2-thiol [PMID 24211530]; 1,4-benzoquinone [PMID 29567065]; 17beta-estradiol [PMID 16474171, 20106945]; 2,2',4,4'-Tetrabromodiphenyl ether [PMID 25305463, 25614096]; 2,2',5,5'-tetrachlorobiphenyl [PMID 29518472]; 2,4-dibromophenyl 2,4,6-tribromophenyl ether [PMID 27234317]; 2-(2-amino-3-methoxyphenyl)chromen-4-one [PMID 17360324]; 2-(chloromethyl)pyridine [PMID 26198647]; 2-deoxy-D-glucose [PMID 26079942]; 2-hydroxyethyl methacrylate [PMID 30497689]; 2-tert-butylhydroquinone [PMID 23589329, 31726083, 35724838]; 20-hydroxyecdysone [PMID 33878320]; 3,3',5-triiodo-L-thyronine [PMID 24262987]; 3,4-methylenedioxymethamphetamine [PMID 32186374]; 3-chloropropane-1,2-diol [PMID 32702505, 33187795, 34812491]; 3-isobutyl-1-methyl-7H-xanthine [PMID 28628672]; 3-methyladenine [PMID 20574048, 22927544, 24833599, 25943029, 28025121, 28251795 and 21 more]; 4,4'-diisothiocyano-trans-stilbene-2,2'-disulfonic acid [PMID 29421517]; 4,4'-methylene-bis-(2-chloroaniline) [PMID 26198647]; 4,4'-sulfonyldiphenol [PMID 28628672, 31601247, 31945527]; 4-hydroxynon-2-enal [PMID 19191707, 35550146].
SQSTM1 is affected by 4-methoxy-TEMPO [PMID 28993908]; 4-nitro-1,2-phenylenediamine [PMID 26198647]; 4-phenylbutyric acid [PMID 32569804, 33127495, 36640941, 36700298, 37741534]; 5-aza-2'-deoxycytidine [PMID 23300844]; 5-chloro-7-iodoquinolin-8-ol [PMID 36396104]; 6-chloro-2,3,4,9-tetrahydro-1H-carbazole-1-carboxamide [PMID 25943029, 36336710]; 7beta-aminocephalosporanic acid [PMID 24211530]; ABT-737 [PMID 20104024, 32061152]; AICA ribonucleotide [PMID 33070465]; AS1842856 [PMID 33359579]; Ajugasterone C [PMID 33878320]; Alpinetin [PMID 31676321]; Arsenic [PMID 25304211, 25325195, 27413109, 29248574, 31135185, 31739468 and 2 more]; Arsenic Trioxide [PMID 15894607, 20200477, 21594580, 22898604, 24801902, 27829220 and 18 more]; Bardoxolone methyl [PMID 34480604, 35724838]; CCCP [PMID 30715550, 34481905]; CH-223191 [PMID 31676321]; CHIR 99021 [PMID 34480604]; Copper [PMID 20971185, 25167922, 25301941, 30911355]; Corynoxine B [PMID 30578841]; Cryptotanshinone [PMID 28600121]; DDT [PMID 26198647]; Delta(9)-tetrahydrocannabinol [PMID 16597638, 21542829, 27769052]; Di-n-octyl phthalate [PMID 34822940]; Diallyl sulfide [PMID 37209385].
SQSTM1 is affected by Diallyltetrasulfane [PMID 34887701]; Didecyldimethylammonium [PMID 32763356]; Doramectin [PMID 35137919]; EC 4.6.1.1 (adenylate cyclase) inhibitor [PMID 25943029]; Enterolactone [PMID 19167446]; FR900359 [PMID 37730182]; FREE Fe [PMID 25301941, 31739468]; Fusaric acid [PMID 30582969]; GW 9662 [PMID 36972168]; Galactose [PMID 28302704, 29426000, 36792013]; Glucose [PMID 29649567, 34580807]; Iron [PMID 25301941, 31739468]; KU-55933 [PMID 22927544]; L-ascorbic acid [PMID 32525552, 34480604]; L-ascorbic acid 2-phosphate [PMID 23111315, 34480604]; LY294002 [PMID 17360324, 35123989]; Lactic Acid [PMID 30851411]; N(alpha)-methyl-L-tryptophan [PMID 31054353]; N-acetyl-L-cysteine [PMID 22927544, 25301941, 27106530, 28063998, 28578026, 29604266 and 7 more]; N-benzyloxycarbonyl-L-leucyl-L-leucyl-L-leucinal [PMID 27629431]; N-methyl-4-phenylpyridinium [PMID 26409479, 36078115]; N-methylnicotinate [PMID 30208301]; NMN zwitterion [PMID 36336710]; Nicotine [PMID 31926917, 33010382]; Nonidet P-40 [PMID 26552463].
SQSTM1 is affected by Plantamajoside [PMID 35350904]; Resveratrol [PMID 21778691, 24145604, 24304514, 24451142, 25505154, 25943029]; Rhein [PMID 31436023]; Riluzole [PMID 30280407]; Ro 31-8220 [PMID 17360324]; Rosiglitazone [PMID 30362509, 36972168]; S-(1,2-dichlorovinyl)-L-cysteine [PMID 33725128, 35811015]; SB-202190 [PMID 31837377, 35561756]; SCH772984 [PMID 35123989]; Securinine [PMID 32662633]; Silver [PMID 26014281, 26551752, 27131904, 28959546, 28987793]; T-2 toxin [PMID 34581912]; Tungsten carbide [PMID 18078969]; U0126 [PMID 33035517, 34580807]; Vincristine [PMID 23649840, 25672400]; Vitamin D metabolite [PMID 30698894]; XAV939 [PMID 34480604]; Zinc deficiency [PMID 18593933]; abamectin [PMID 30958899]; acetaldehyde [PMID 35595033]; acrolein [PMID 24211530, 29902662, 30205151, 32699268, 34238121]; acrylamide [PMID 32763439]; actinomycin D [PMID 25301941]; all-trans-retinoic acid [PMID 15894607, 33167477]; aloxistatin [PMID 26483381, 32186374, 32773031, 33124469].
SQSTM1 is affected by alpha,alpha-trehalose [PMID 38000454]; alpha-pinene [PMID 32699268]; amiodarone [PMID 19774075, 25064622, 32651653, 36586010]; ammonium chloride [PMID 21778691, 24262987, 27234317, 29908302, 34405320]; ammonium hexachloroplatinate [PMID 24211530]; andrographolide [PMID 29355602, 35724838]; anthra[1,9-cd]pyrazol-6(2H)-one [PMID 25881548, 27393035, 33035517, 35123989]; antimonite [PMID 32076005]; antimycin A [PMID 28366621]; apilimod [PMID 27438886, 28104689]; arachidonic acid [PMID 16704987]; aristolochic acid A [PMID 33212167]; arotinoid acid [PMID 34480604]; arsenite(3-) [PMID 29324385, 31546213, 31781319, 32076005, 33097607, 33535132 and 1 more]; artesunate [PMID 30551460]; atazanavir sulfate [PMID 32152650]; avobenzone [PMID 31016361]; azathioprine [PMID 22623647, 26198647]; bafilomycin A1 [PMID 21778691, 21858812, 23151917, 24145604, 24889822, 25939952 and 18 more]; benzidine [PMID 26198647]; benzo[a]pyrene [PMID 15034205, 15894712, 20106945, 21569818, 21632981, 22316170 and 5 more]; berberine [PMID 36070022]; beta-naphthoflavone [PMID 32151702]; bicalutamide [PMID 15638997]; bis(2-chloroethyl) sulfide [PMID 19845377].
SQSTM1 is affected by bis(2-ethylhexyl) phthalate [PMID 29606031, 34822940, 35032567]; bisphenol A [PMID 12233820, 16474171, 25181051, 27117342, 28628672, 29275510 and 8 more]; bortezomib [PMID 20830808, 20977926, 37481222]; brazilin [PMID 28063998]; buprofezin [PMID 36287832]; butane-2,3-dione [PMID 34031698]; butyric acid [PMID 34581912]; cadmium atom [PMID 21120746, 24067728, 31319114, 34481905, 36336208]; cadmium dichloride [PMID 11958953, 15501611, 17961207, 22110744, 25596134, 29218509 and 5 more]; caffeine [PMID 21081844, 22927544, 35688186]; camptothecin [PMID 22927544, 34302491]; cannabidiol [PMID 21542829, 27769052, 31518892, 31801206, 34302491]; capivasertib [PMID 26853465]; carbamazepine [PMID 25979313]; celecoxib [PMID 20104024]; cerium trichloride [PMID 28954213]; chelator [PMID 30911355]; chenodeoxycholic acid [PMID 32152650]; chloroacetaldehyde [PMID 25596134]; chlorogenic acid [PMID 29136249]; chloropicrin [PMID 24211530, 26352163, 28476498]; chloroquine [PMID 21858812, 22927544, 23651616, 24262987, 25412314, 25884947 and 38 more]; cholesterol [PMID 28275691]; cholesteryl ester; chromium(6+) [PMID 30715550].
SQSTM1 is affected by ciglitazone [PMID 16197558]; cinnamaldehyde [PMID 24211530]; cisplatin [PMID 21184746, 21858171, 23300844, 25979647, 26201060, 27594783 and 9 more]; clozapine [PMID 36482696]; cobalt atom [PMID 18078969]; cobalt dichloride [PMID 19320972, 19376846, 24386269]; colforsin daropate hydrochloride [PMID 25943029]; copper(II) chloride [PMID 17211630]; copper(II) sulfate [PMID 19070373, 19549813]; cortisol [PMID 34480604]; coumarin [PMID 35688186]; coumestrol [PMID 19167446]; crocidolite asbestos [PMID 17331233, 18687144, 25757056]; cucurbitacin E [PMID 27106530]; curcumin [PMID 34634291, 36640941]; cycloheximide [PMID 31781319, 34405320]; cyclosporin A [PMID 19770486, 20106945, 25562108, 25596134, 27989131, 29567065 and 2 more]; cyfluthrin [PMID 31330490]; cypermethrin [PMID 27704156]; dactolisib [PMID 23151917, 23651616]; decabromodiphenyl ether [PMID 37330034]; deguelin [PMID 33512557]; deoxycholic acid [PMID 32152650]; deoxynivalenol [PMID 31863870, 32302720]; desferrioxamine B [PMID 25301941, 32283200].
SQSTM1 is affected by dexamethasone [PMID 23111315, 28628672, 33359579]; dextran sulfate [PMID 31926917]; diallyl disulfide [PMID 34887701]; diallyl trisulfide [PMID 34887701, 34995734]; diazinon [PMID 22964155, 26198647]; dibenzofuran [PMID 22173198]; diethyl maleate [PMID 25270620, 33545341, 34480604]; diisononyl phthalate [PMID 37976928]; dinitrogen [PMID 27629431]; dioxygen [PMID 25596134, 33203845]; disodium selenite [PMID 24383545, 28757135]; diuron [PMID 35967413]; dorsomorphin [PMID 27188386, 31900833, 31926917, 32430275]; doxorubicin [PMID 16243910, 19915844, 21184746, 22927544, 25896364, 27666003 and 12 more]; embelin [PMID 28722333]; epichlorohydrin [PMID 24211530]; erlotinib hydrochloride [PMID 30136359]; ethanol [PMID 22459179, 24095927, 24582693, 25460735, 28419832, 28882574 and 5 more]; ethyl methanesulfonate [PMID 23649840]; eugenol [PMID 26198647]; fingolimod hydrochloride [PMID 25939952]; flavokawain B [PMID 30025493]; formaldehyde [PMID 20655997, 23649840]; gadolinium atom [PMID 34878122]; gefitinib [PMID 25979647, 27639429].
SQSTM1 is affected by genistein [PMID 16474171]; geraniol [PMID 27683099, 30141137]; ginsenoside Rb1 [PMID 34812491]; ginsenoside Rg2 [PMID 27305347]; glutathione [PMID 22927544, 34904774]; glycerol 2-phosphate [PMID 23111315]; glycochenodeoxycholic acid [PMID 32152650]; glycocholic acid [PMID 32152650]; glycodeoxycholic acid [PMID 32152650]; gossypetin [PMID 25622137]; graphene oxide [PMID 32430275]; hexachlorocyclohexane [PMID 26198647]; hexadecanoic acid [PMID 30208301, 30362509, 32278738, 32283200, 34774660]; hexamethylene diisocyanate [PMID 24211530]; hydrogen peroxide [PMID 23410634, 24889822, 26846883, 28285367, 34581912]; hydroquinone [PMID 28263894, 35302183, 35561756, 37148176]; hydroxychloroquine [PMID 29426000, 32773031]; ifosfamide [PMID 25596134]; imatinib methanesulfonate [PMID 22641616, 35182693]; indometacin [PMID 28628672]; iron(III) citrate [PMID 29959986]; isoflavones [PMID 16365062, 17374662]; ivermectin [PMID 32959892, 34904774]; lead diacetate [PMID 34842334]; lead(0) [PMID 28903495].
SQSTM1 is affected by leflunomide [PMID 24136188, 28988120]; lipopolysaccharide [PMID 35811015]; maleate [PMID 21976531]; manganese(II) chloride [PMID 28856835, 29222055, 30578841, 30672645]; melatonin [PMID 31330490]; menadione [PMID 23410634, 25270620]; mercury dibromide [PMID 26272509, 27188386]; metformin [PMID 25412314, 29426000, 35350904]; methotrexate [PMID 21678067]; methyl methanesulfonate [PMID 23649840, 26011545]; methylarsonous acid [PMID 22108045, 23487506, 24625837]; methylisothiazolinone [PMID 29110394]; methylmercury chloride [PMID 17961207, 20181659, 20864626, 23458150, 27667695, 28001369 and 1 more]; miconazole [PMID 32981224]; mifepristone [PMID 33359579]; mitoxantrone [PMID 36216988]; morusin [PMID 29421517, 33035517]; nefazodone [PMID 24136188, 32152650]; ochratoxin A [PMID 30559759]; oleanolic acid [PMID 35690101]; oleic acid [PMID 36273635]; oligomycin A [PMID 28366621]; organoselenium compound [PMID 25167922]; osimertinib [PMID 30145802]; oxidopamine [PMID 26409479].
SQSTM1 is affected by ozone [PMID 32699268]; p-chloromercuribenzoic acid [PMID 26272509, 27188386]; p-cresol [PMID 25668154]; palmitoyl glycerol [PMID 37466199]; paracetamol [PMID 11264010, 12540782, 21420995, 29067470, 29136249, 33271250 and 2 more]; paraquat [PMID 12595580, 20929985, 25092649, 26409479, 27246695, 30144575 and 7 more]; patulin [PMID 29604266]; pectolinarigenin [PMID 37393350]; pepstatin A [PMID 26483381, 32186374, 32773031]; perfluorooctanoic acid [PMID 26879310, 35066053, 37806615]; phenol [PMID 26198647]; phenylmercury acetate [PMID 26272509, 27188386]; phorbol 13-acetate 12-myristate [PMID 26198647]; pirinixic acid [PMID 19710929]; piroxicam [PMID 21858171]; plumbagin [PMID 31276663]; polychlorobiphenyl [PMID 16474171]; potassium bromate [PMID 30559759]; potassium chromate [PMID 22079256]; potassium dichromate [PMID 32569804]; potassium iodide [PMID 29923297]; prodigiosin [PMID 31077745]; progesterone [PMID 18037150]; promethazine [PMID 31682805]; pterostilbene [PMID 34405320].
SQSTM1 is affected by pyrovalerone [PMID 28578026]; quercetin [PMID 21632981, 26198647, 35688186]; raloxifene hydrochloride [PMID 33203845]; reserpine [PMID 26198647]; rifampicin [PMID 29908302]; rigosertib [PMID 22351695]; rotenone [PMID 19304788, 24036476, 24451142, 25725130, 26031332, 28374803 and 7 more]; salubrinal [PMID 20929985, 33127495]; saponin [PMID 28088315]; sepantronium [PMID 31837377]; sertraline [PMID 33124469]; sevoflurane [PMID 35472370, 36177783]; silicon dioxide [PMID 19073995, 23806026, 25351596, 25895662, 29203145, 30698894 and 2 more]; simvastatin [PMID 25412314]; sirolimus [PMID 19773376, 24238063, 24304514, 25884947, 28025121, 29218509 and 15 more]; sodium arsenite [PMID 11525245, 16014739, 23589329, 24516582, 25270620, 25493608 and 17 more]; sorafenib [PMID 21858812]; stilbenoid [PMID 23059970]; sulforaphane [PMID 23589329, 29950142, 31838189, 33894213, 35724838]; sulindac [PMID 11906190]; sulindac sulfide [PMID 16184548]; syringic acid [PMID 34523043]; syringin [PMID 35580997]; tamoxifen [PMID 25301941]; taurine [PMID 30237538, 30362509, 30677399].
SQSTM1 is affected by tert-butyl hydroperoxide [PMID 23410634]; testosterone enanthate [PMID 17440010]; tetrachloro-1,4-benzoquinone [PMID 27393035]; thiram [PMID 24211530]; titanium dioxide [PMID 30273564]; toosendanin [PMID 34742683]; trametinib [PMID 30339727]; trans-piceid [PMID 31926197]; triacsin C [PMID 16704987]; tributylstannane [PMID 36319700]; triclosan [PMID 34681664]; troglitazone [PMID 19140230]; tunicamycin [PMID 22378314, 25979647, 36586010, 36640941]; urethane [PMID 28818685]; usnic acid [PMID 25078063]; valproic acid [PMID 15901671, 17292431, 23179753, 25064622, 25979313, 28001369 and 1 more]; venetoclax [PMID 35561756]; volatile organic compound [PMID 32699268]; zinc oxide [PMID 29289694, 34766255].
SQSTM1 is in a complex with AR; DIO2; EGFR; FLT3; GSDMD; KEAP1; SNAI1.